EC 3.1.6.1: arylsulfatase (type I) (BRENDA) (part 5 of 5)
Reaction: an aryl sulfate + H2O = a phenol + sulfate

Cloning:
- ARS-A and ARS-B, quantitative real-time RT-PCR expression analysis; Homo sapiens [Miksits 2010]
- ARSA, cloning of the coding sequence of the human ARSA cDNA tagged with HA epitope in C-terminus into viral serotype 5 adeno-associated vector, AAV2-5; Homo sapiens [Colle 2010]
- ARSA, DNA and amino acid sequence determination and analysis of wild-type and mutant; Homo sapiens [Dorboz 2009]
- astA gene from Pseudoalteromonas carrageenovora genome is subcloned into pHCEIA vector employing the hyper constitutive expression promoter from the D-amino acid aminotransferase gene of Geobacillus toebii. When the cell is cultured on fermentor containing MaxyBroth-HD medium with 1% glycerol, the enzyme activity reaches 12.8 micromol/min/mL. On MaxyBroth-HD medium with 2% glycerol, the cell shows 2.7fold higher arylsulfatase expression than that with 1% glycerol. The fed-batch cultivation employing MaxyBroth-HD medium and additional feeding of glycerol gave about 143 micromol/min/mL of arylsulfatase at 20 h, which corresponds to 4fold higher enzyme activity than that of 2% glycerol batch culture; Pseudoalteromonas carrageenovora [Kim 2011]
- expressed in COS-7 cells; Homo sapiens [Nino 2008]
- expressed in Escherichia coli W3110 with pCol-MICT as the vector; Thermotoga maritima [Lee 2013]
- expressed in HT-1080 cells; Homo sapiens [Frese 2008]
- expression in active form in a sulfatase-deficient strain of Pseudomonas aeruginosa, thereby restoring growth on aromatic sulfates as sole sulfur source, and in Escherichia coli.Cysteine is also converted to formylglycine in Escherichia coli; Pseudomonas aeruginosa [Dierks 1998]
- expression in COS-7 cells; Gallus gallus [Ferrante 2004]
- expression in Escherichia coli; Pseudomonas aeruginosa, Kluyveromyces lactis, Flammeovirga pacifica [Hanson 2006, Stressler 2018, Stevenson 2015, Gao 2015]
- expression in HEK-293 cells; Homo sapiens [Wiegmann 2013]
- expression in HT-1080 cells; Mus musculus [Kowalewski 2014]
- exprtession in Escherichia coli; Pseudomonas aeruginosa [Yuan 2016]
- overexpression in E.coli BL21; Pseudoalteromonas carrageenovora [Lim 2004]
- overexpression in Escherichia coli BL21; Pseudoalteromonas carrageenovora [Kim 2005]
- retroviral expression system; Homo sapiens [Martino 2005]

Purification:
- arylsulfatase A and B; Homo sapiens [Shapira 1975]
- arylsulfatase Es-1; Streptomyces griseorubiginosus [Ueki 1995a]
- arylsulfatase Es-2; Streptomyces sp. [Ueki 1995b]
- DEAE-cellulose anion-exchange and Heparin-Sepharose CL 6B affinity chromatography, all steps at 4°C; Pseudoalteromonas carrageenovora [Kim 2005]
- from liver of Schistosoma-infected animal; Mus musculus [Balbaa 2006]
- gel filtration on a Sepharose CL 6B column under elution with 0.025 M acetate buffer, pH 5.4; Littorina kurila [Kusaikin 2006]
- Ni-NTA column chromatography and HisTrap column chromatography; Homo sapiens [Frese 2008]
- partial; Strongylocentrotus intermedius, Gallus gallus [Moriya 1980, Droba 1986]
- partial, arylsulfatase A and B; Sus scrofa [Strobel 1990]
- partially purified; Thermotoga maritima [Lee 2013]
- recombinant protein; Kluyveromyces lactis, Pseudomonas aeruginosa [Stressler 2018, Stevenson 2015]
- retroviral expressed enzyme purified with ion-exchange DEAE-cellulose chromatography followed by immuno-affinity purification using a polyclonal antibody against arylsulfatase A sequence; Homo sapiens [Martino 2005]
- strain R-0827, partial, arylsulfatase III; Aspergillus awamori [Sakurai 1980]
- strain SH 10-6, partial, arylsulfatase III; Aspergillus sojae [Sakurai 1980]
- type II arylsulfatase; Hemicentrotus pulcherrimus [Sasaki 1987]
- use of solid phase extraction on a polymeric resin for purification without affecting the enzyme activity; Helix pomatia [Grace 2006]

Application:
- analysis (cytochemical localization of enzyme in cytoplasmic vesicles as a specific detection method for lysosomes); Crithidia fasciculata [Adade 2007]
- analysis (development of a time-based mass spectrometric assay to analyze substrate conversion and substrate specificity); Helix pomatia [Correia 2019]
- analysis (distinction of lysosomes and reservosomes by cytochemical localization of enzyme in epimastigote and trypomastigote); Trypanosoma cruzi [Adade 2007]
- analysis (enzyme hydrolyzes dehydroepiandrosterone 3-sulfate and epiandrosterone 3-sulfate in a urine matrix. Purified arylsulfatase contains only sulfatase activity allowing for the selective hydrolysis of sulfate esters in the presence of glucuronide conjugates. The enzyme can be employed for short three-step chemoenzymatic synthesis of 5alpha-androstane-3beta,17beta-diol 17-glucuronide from epiandrosterone 3-sulfate); Pseudomonas aeruginosa [Stevenson 2015]
- analysis (high-throughput screen for mutants expressed in Escherichia coli. The alkaline lysis buffer is 1.0 M Tris-HCl at pH 9.0 plus 0.1 % Tween-20 and 2.0 mM 4-aminobenzamidine, mixed with cell suspension at 8:1 to 12:1 ratio for continuous agitation of mixtures in 96-well plates under room temperature. The enzmye tolerates final 0.1 % Tween-20, and activities in lysates are steady from 3 to 9 h and comparable to sonication treatment but better than freezing-thawing); Pseudomonas aeruginosa [Yuan 2016]
- diagnostics (selective identification of organic sulfate esters in human urine samples. Arylsulfatase ASPC can also be utilized for large-scale analysis and discovery of sulfated metabolites and does not require purification prior to application); Helix pomatia [Jain 2021]
- medicine (a one-time injection of human arylsufatase B into injured mouse spinal cord eliminates immunoreactivity for chondroitin sulfates within five days, and up to 9 weeks after injury. After a moderate spinal cord injury, locomotor recovery assessed by the Basso Mouse Scale in arylsulfatase B treated mice improves, compared to the buffer-treated control group, at 6 weeks after injection. After a severe spinal cord injury, mice injected with equivalent units of arylsulfatase B or bacterial chondroitinase ABC improve similarly and both groups achieve significantly more locomotor recovery than the buffer-treated control mice. Serotonin and tyrosine hydroxylase immunoreactive axons are more extensively present in mouse spinal cords treated with arylsulfatase B and chondroitinase ABC, and the immunoreactive axons penetrate further beyond the injury site than in control mice); Homo sapiens [Yoo 2013]
- medicine (assay for the diagnosis of metachromatic leukodystrophy. Determination of arylsulfatase A activity toward the natural substrate, galactosyl-3-sulfate ceramide or sulfatide, is performed using neat sulfatide without chemical modification. The hydrolyzed sulfatide is monitored upon inclusion of the colorimetric reagent Azure A. Within a clinical context, the method definitely discriminates between healthy subject samples and metachromatic leukodystrophy patient samples); Homo sapiens [Morena 2014]
- medicine (leukocytes of patients with cerebral palsy show lower enzyme activity as compared to control. Km value for 4-nitrocatechol sulfate in patients' leukocytes is about 0.26 mM, in control 0.21 mM, whereas Vmax value in patients reaches only 58% of healthy control. All investigated patients reveal presence of the most common mutations associated with enzyme pseudodeficiency); Homo sapiens [Bognar 2006]
- medicine (potential benefits of ARSA brain gene therapy in patients with metachromatic leukodystrophy, MLD); Homo sapiens [Colle 2010]
- medicine (the enzyme can be accepted as the enzyme component of antitumor antibody-enzyme conjugates for target chemotherapy); Streptomyces sp. [Ueki 1995b]
- medicine (use of immobilized and column-packed enzyme is an efficient alternative for the cleavage of urinary conjugates in clinical toxicology); Helix pomatia [Toennes 1999]
- medicine (very low enzymic activity in deciduum of women at 41 weeks of gestation, which reduce to a half at 42 weeks of gestation, while values of sulfatide concentrations increase); Homo sapiens [Baldoni 2007]
- synthesis (immobilization of enzyme on carboxyl functioned magnetic nanoparticles using glutaraldehyde. Immobilization leads to increased tolerance to some metal ions, inhibitors and detergents. Immobilized arylsulfatase maintains 61.7% of its initial desulfuration rates after seven cycles. After the reaction of agar with immobilized arylsulfatase for 90 min at 50°C, 46% of the sulfate in the agar is removed); Pseudoalteromonas carrageenovora [Xiao 2017]
- synthesis (purification method for removing phytoestrogens and related compounds without affecting the enzyme activity. Use of solid phase extraction on a polymeric resin for purification); Helix pomatia [Grace 2006]
- synthesis (the enzyme could be useful for producing a low sulfated agar and electrophoretic grade agarose); Thermotoga maritima [Lee 2013]

Names used:
- ARS-A; Homo sapiens [Miksits 2010]
- ARS-B; Homo sapiens [Miksits 2010]
- ARSA; Homo sapiens, Mus musculus, Rattus norvegicus [Colle 2010, Dorboz 2009, Mitsunaga-Nakatsubo 2009, Virgens 2014]
- ARSB; Mus musculus, Rattus norvegicus, Homo sapiens [Mitsunaga-Nakatsubo 2009, Yoo 2013]
- ARSE; Homo sapiens [Nino 2008]
- ARSK; Homo sapiens [Wiegmann 2013]
- ary 423; Flammeovirga pacifica [Gao 2015]
- arylsufatase B; Homo sapiens [Yoo 2013]
- arylsulfatase; Escherichia coli, Rattus norvegicus, Sus scrofa, Sphingomonas sp., Littorina kurila, Gallus gallus, Bos taurus, Ovis aries, Capra hircus, Pseudoalteromonas carrageenovora, Helix pomatia [Chen 2005, Kim 2004, Kusaikin 2006, Ferrante 2004, Kilic 2006, Lim 2004, Kim 2005, Stawoska 2010]
- arylsulfatase A; Homo sapiens, Mus musculus, Rattus norvegicus [Miksits 2010, Colle 2010, Dorboz 2009, Mitsunaga-Nakatsubo 2009]
- arylsulfatase B; Homo sapiens, Mus musculus, Rattus norvegicus [Miksits 2010, Mitsunaga-Nakatsubo 2009]
- arylsulfatase E; Homo sapiens [Nino 2008]
- arylsulfatase Es-2; Streptomyces sp. [Ueki 1995b]
- arylsulfatase G; Homo sapiens, Mus musculus [Frese 2008, Kowalewski 2014]
- arylsulfatase gene; Pseudoalteromonas carrageenovora [Kim 2011]
- arylsulfatase III; Aspergillus sojae [Sakurai 1980]
- arylsulfatase J; Marinomonas sp. FW-1 [Wang 2015]
- arylsulfatase K; Homo sapiens [Wiegmann 2013]
- arylsulfatase type VI; Sus scrofa [Strobel 1990]
- arylsulfate sulfohydrolase II; Aspergillus oryzae [Sampson 1975]
- arylsulphatase A; Capra hircus, Homo sapiens [Chatterjee 2009, Indraccolo 2009]
- AS-A; Capra hircus [Chatterjee 2009]
- ASG; Homo sapiens [Frese 2008]
- aspC; Helix pomatia [Jain 2021]
- AstA; Pseudoalteromonas carrageenovora [Kim 2011]
- AtsA; Pseudomonas aeruginosa [Hummerjohann 2000, Marino 2013, Stevenson 2015]
- Hp-AS; Helix pomatia [Jain 2021]
- KIAA1001; Homo sapiens [Frese 2008]
- P70 (the protein inhibits Na+,K+-ATPase activity and shows strong arylsulphatase A like activity); Capra hircus [Chatterjee 2009]
- PAS; Pseudomonas aeruginosa [Olguin 2008]
- sulfatase; Homo sapiens [Miksits 2010]

References:
[Toennes 1999] Toennes, S.W.; Maurer, H.H. Efficient cleavage of conjugates of drugs or poisons by immobilized beta-glucuronidase and arylsulfatase in columns (1999), Clin. Chem., 45, 2173-2182.
[Sampson 1975] Sampson, E.J.; Vergara, E.V.; Fedor, J.M.; Funk, M.O.; Benkovic, S.J. On the physical properties and mechanism of action of arylsulfate sulfohydrolase II from Aspergillus oryzae (1975), Arch. Biochem. Biophys., 169, 372-383.
[Ueki 1995a] Ueki, T.; Sawada, Y.; Fukagawa, Y.; Oki, T. Arylsulfatase from Streptomyces griseorubiginosus S980-14 (1995), Biosci. Biotechnol. Biochem., 59, 1062-1068.
[Sakurai 1980] Sakurai, Y.; Isobe, K.; Shiota, H. Partial purification and some properties of an alkaline arylsulfatase produced by Aspergilllus fungi (1980), Agric. Biol. Chem., 44, 1-7.
[Moriya 1980] Moriya, T.; Hoshi, M. Characterization and partial purification of arylsulfatase from the seminal plasma of the sea urchin, Strongylocentrotus intermedius (1980), Arch. Biochem. Biophys., 201, 216-223.
[Sasaki 1987] Sasaki, H.; Akasaka, K.; Shimada, H.; Shiroya, T. Purification and characterization of arylsulfatase from sea urchin (Hemicentrotus pulcherrimus) embryos (1987), Comp. Biochem. Physiol. B, 88, 147-152.
[Droba 1986] Droba, M. Comparative studies on arylsulphatases from fowl testes and seminal plasma (1986), Folia Biol. (Krakow), 34, 55-72.
[Shapira 1975] Shapira, E.; Nadler, H.L. Purification and some properties of soluble human liver arylsulfatases (1975), Arch. Biochem. Biophys., 170, 179-187.
[Strobel 1990] Strobel, G.; Werle, E.; Weicker, H. Isomer specifici kinetics of dopamine beta-hydroxylase and arylsulfatase towards catecholamine sulfates (1990), Biochem. Int., 20, 343-351.
[Ueki 1995b] Ueki, T.; Sawada, Y.; Fukagawa, Y.; Oki, T. A new type of Streptomycete arylsulfatase with high affinity to the sulfuryl moiety of the substrate (1995), Biosci. Biotechnol. Biochem., 59, 1069-1075.
[Chen 2005] Chen, W.T.; Liu, M.C.; Yang, Y.S. Fluorometric assay for alcohol sulfotransferase (2005), Anal. Biochem., 339, 54-60.
[Hummerjohann 2000] Hummerjohann, J.; Laudenbach, S.; Retey, J.; Leisinger, T.; kertesz, M.A. The sulfur-regulated arylsulfatase gene cluster of Pseudomonas aeruginosa, a new member of the cys regulon (2000), J. Bacteriol., 182, 2055-2058.
[Dierks 1998] Dierks, T.; Miech, C.; Hummerjohann, J.; Schmidt, B.; Kertesz, M.A.; von Figura, K. Posttranslational formation of formylglycine in prokaryotic sulfatases by modification of either cysteine or serine (1998), J. Biol. Chem., 273, 25560-25564.
[Grace 2006] Grace, P.B.; Teale, P. Purification of the crude solution from Helix pomatia for use as beta-glucuronidase and aryl sulfatase in phytoestrogen assays (2006), J. Chromatogr. B, 832, 158-161.
[Balbaa 2006] Balbaa, M.; Bassiouny, K. In vitro effect of schistosomicidal drugs on hepatic arylsulfatase B from the schistosoma-infected mouse (2006), J. Enzyme Inhib. Med. Chem., 21, 81-85.
[Bognar 2006] Bognar, S.K.; Foretic, B.; Furac, I.; Vukelic, Z.; Grubesic, Z. Kinetics and activity of arylsulfatase A in leukocytes derived from patients with cerebral palsy (2006), Acta Pharm., 56, 95-104.
[Kim 2004] Kim, J.H.; Byun, D.S.; Godber, J.S.; Choi, J.S.; Choi, W.C.; Kim, H.R. Purification and characterization of arylsulfatase from Sphingomonas sp. AS6330 (2004), Appl. Microbiol. Biotechnol., 63, 553-559.
[Kusaikin 2006] Kusaikin, M.I.; Pesentseva, M.S.; Sil'chenko, A.S.; Avilov, S.A.; Sova, V.V.; Zviagintseva, T.N.; Stonik, V.A. [Aryl sulfatase of unusual specificity from the liver of marine mollusk Littorina kurila] (2006), Bioorg. Khim., 32, 71-79.
[Ferrante 2004] Ferrante, P.; Messali, S.; Ballabio, A.; Meroni, G. Identification and biochemical characterization of an avian sulfatase homologous to the human ARSE, the gene for X-linked chondrodysplasia punctata (2004), Gene, 336, 155-161.
[Kilic 2006] Kilic, M.; Lindsay, R.C. Arylsulphatase activity in milk and rennet from different sources (2006), Int. Dairy J., 16, 88-91.
[Lim 2004] Lim, J.M.; Jang, Y.H.; Kim, H.R.; Kim, Y.T.; Choi, T.J.; Kim, J.K.; Nam, S.W. Overexpression of arylsulfatase in E. coli and its application to desulfatation of agar (2004), J. Microbiol. Biotechnol., 14, 777-782.
[Kim 2005] Kim, D.E.; Kim, K.H.; Bae, Y.J.; Lee, J.H.; Jang, Y.H.; Nam, S.W. Purification and characterization of the recombinant arylsulfatase cloned from Pseudoalteromonas carrageenovora (2005), Protein Expr. Purif., 39, 107-115.
[Martino 2005] Martino, S.; Consiglio, A.; Cavalieri, C.; Tiribuzi, R.; Costanzi, E.; Severini, G.M.; Emiliani, C.; Bordignon, C.; Orlacchio, A. Expression and purification of a human, soluble arylsulfatase A for Metachromatic Leukodystrophy enzyme replacement therapy (2005), J. Biotechnol., 117, 243-251.
[Hanson 2006] Hanson, S.R.; Whalen, L.J.; Wong, C.H. Synthesis and evaluation of general mechanism-based inhibitors of sulfatases based on (difluoro)methyl phenyl sulfate and cyclic phenyl sulfamate motifs (2006), Bioorg. Med. Chem., 14, 8386-8395.
[Baldoni 2007] Baldoni, E.; Traini, E.; Tomassoni, D.; Indraccolo, U.; Indraccolo, S.R.; Vitaioli, L. Biochemical determinations of arylsulphatase A activity and sulphatide concentrations in decidua of women at 41 and 42 weeks of gestation (2007), Eur. J. Obstet. Gynecol. Reprod. Biol., 134, 24-28.
[Adade 2007] Adade, C.M.; de Castro, S.L.; Soares, M.J. Ultrastructural localization of Trypanosoma cruzi lysosomes by aryl sulphatase cytochemistry (2007), Micron, 38, 252-256.
[Nino 2008] Nino, M.; Matos-Miranda, C.; Maeda, M.; Chen, L.; Allanson, J.; Armour, C.; Greene, C.; Kamaluddeen, M.; Rita, D.; Medne, L.; Zackai, E.; Mansour, S.; Superti-Furga, A.; Lewanda, A.; Bober, M.; Rosenbaum, K.; Braverman, N. Clinical and molecular analysis of arylsulfatase E in patients with brachytelephalangic chondrodysplasia punctata (2008), Am. J. Med. Genet. A, 146A, 997-1008.
[Olguin 2008] Olguin, L.F.; Askew, S.E.; ODonoghue, A.C.; Hollfelder, F. Efficient catalytic promiscuity in an enzyme superfamily: An arylsulfatase shows a rate acceleration of 10(13) for phosphate monoester hydrolysis (2008), J. Am. Chem. Soc., 130, 16547-16555.
[Frese 2008] Frese, M.A.; Schulz, S.; Dierks, T. Arylsulfatase G, a novel lysosomal sulfatase (2008), J. Biol. Chem., 283, 11388-11395.
[Chatterjee 2009] Chatterjee, M.; Das, P.; Mazumder, A.; Nagdas, S.K.; Sen, P.C. Localization and expression of a 70 kDa protein in goat spermatozoa having Na(+),K (+)-ATPase inhibitory and arylsulphatase A activities (2009), Mol. Cell. Biochem., 321, 85-94.
[Miksits 2010] Miksits, M.; Wlcek, K.; Svoboda, M.; Thalhammer, T.; Ellinger, I.; Stefanzl, G.; Falany, C.N.; Szekeres, T.; Jaeger, W. Expression of sulfotransferases and sulfatases in human breast cancer: impact on resveratrol metabolism (2010), Cancer Lett., 289, 237-245.
[Colle 2010] Colle, M.A.; Piguet, F.; Bertrand, L.; Raoul, S.; Bieche, I.; Dubreil, L.; Sloothaak, D.; Bouquet, C.; Moullier, P.; Aubourg, P.; Cherel, Y.; Cartier, N.; Sevin, C. Efficient intracerebral delivery of AAV5 vector encoding human ARSA in non-human primate (2010), Hum. Mol. Genet., 19, 147-158.
[Dorboz 2009] Dorboz, I.; Eymard-Pierre, E.; Kefi, R.; Abdelhak, S.; Miladi, N.; Boespflug-Tanguy, O.; Boespflug-Tanguy, O. Identification of a new arylsulfatase A (ARSA) gene mutation in Tunisian patients with metachromatic leukodystrophy (MLD) (2009), J. Neurol. Sci., 287, 278-280.
[Indraccolo 2009] Indraccolo, U.; Traini, E.; Baldoni, E.; Indraccolo, S.R.; Vitaioli, L. Arylsulphatase A activity and sulphatide concentration in placenta, membranes and cord after delivery (2009), J. Perinat. Med., 37, 497-502.
[Mitsunaga-Nakatsubo 2009] Mitsunaga-Nakatsubo, K.; Kusunoki, S.; Kawakami, H.; Akasaka, K.; Akimoto, Y. Cell-surface arylsulfatase A and B on sinusoidal endothelial cells, hepatocytes, and Kupffer cells in mammalian livers (2009), Med. Mol. Morphol., 42, 63-69.
[Stawoska 2010] Stawoska, I.; Gawda, S.; Bielak-Lakomska, M.; Brindell, M.; Lewinski, K.; Laidler, P.; Stochel, G. Mechanistic studies of the hydrolysis of p-nitrophenyl sulfate catalyzed by arylsulfatase from Helix pomatia (2010), J. Coord. Chem., 63, 2472-2487.
[Kim 2011] Kim, M.; Kim, J.; Nam, S. Constitutive overexpression of Pseudoalteromonas carrageenovora arylsulfatase in E. coli fed-batch culture (2011), Korean J. Chem. Engin., 28, 1101-1104.
[Morena 2014] Morena, F.; di Girolamo, I.; Emiliani, C.; Gritti, A.; Biffi, A.; Martino, S. A new analytical bench assay for the determination of arylsulfatase A activity toward galactosyl-3-sulfate ceramide: implication for metachromatic leukodystrophy diagnosis (2014), Anal. Chem., 86, 473-481.
[Marino 2013] Marino, T.; Russo, N.; Toscano, M. Catalytic mechanism of the arylsulfatase promiscuous enzyme from Pseudomonas aeruginosa (2013), Chemistry, 19, 2185-2192.
[Wiegmann 2013] Wiegmann, E.M.; Westendorf, E.; Kalus, I.; Pringle, T.H.; Luebke, T.; Dierks, T. Arylsulfatase K, a novel lysosomal sulfatase (2013), J. Biol. Chem., 288, 30019-30028.
[Kowalewski 2014] Kowalewski, B.; Luebke, T.; Kollmann, K.; Braulke, T.; Reinheckel, T.; Dierks, T.; Damme, M. Molecular Characterization of arylsulfatase G: expression, processing, glycosylation, transport and activity (2014), J. Biol. Chem., 289, 27992-28005.
[Virgens 2014] Virgens, M.Y.; Pol-Fachin, L.; Verli, H.; Saraiva-Pereira, M.L. Effects of glycosylation and pH conditions in the dynamics of human arylsulfatase A (2014), J. Biomol. Struct. Dyn., 32, 567-579.
[Yoo 2013] Yoo, M.; Khaled, M.; Gibbs, K.M.; Kim, J.; Kowalewski, B.; Dierks, T.; Schachner, M. Arylsulfatase B improves locomotor function after mouse spinal cord injury (2013), PLoS ONE, 8, e57415.
[Lee 2013] Lee, D.; Shin, J.; Jeon, M.; Lee, S. Heterologous expression and characterization of a recombinant thermophilic arylsulfatase from Thermotoga maritima (2013), Biotechnol. Bioprocess Eng., 18, 897-902 .
[Yuan 2016] Yuan, M.; Yang, X.; Li, Y.; Liu, H.; Pu, J.; Zhan, C.G.; Liao, F. Facile alkaline lysis of Escherichia coli cells in high-throughput mode for screening enzyme mutants arylsulfatase as an example (2016), Appl. Biochem. Biotechnol., 179, 545-557 .
[Stressler 2018] Stressler, T.; Reichenberger, K.; Glueck, C.; Leptihn, S.; Pfannstiel, J.; Swietalski, P.; Kuhn, A.; Seitl, I.; Fischer, L. A natural variant of arylsulfatase from Kluyveromyces lactis shows no formylglycine modification and has no enzyme activity (2018), Appl. Microbiol. Biotechnol., 102, 2709-2721 .
[Correia 2019] Correia, M.; Ballet, C.; Meistermann, H.; Conway, L.; Globisch, D. Comprehensive kinetic and substrate specificity analysis of an arylsulfatase from Helix pomatia using mass spectrometry (2019), Bioorg. Med. Chem., 27, 955-962 .
[Stevenson 2015] Stevenson, B.J.; Waller, C.C.; Ma, P.; Li, K.; Cawley, A.T.; Ollis, D.L.; McLeod, M.D. Pseudomonas aeruginosa arylsulfatase a purified enzyme for the mild hydrolysis of steroid sulfates (2015), Drug Test. Anal., 7, 903-911 .
[Xiao 2017] Xiao, Q.; Yin, Q.; Ni, H.; Cai, H.; Wu, C.; Xiao, A. Characterization and immobilization of arylsulfatase on modified magnetic nanoparticles for desulfation of agar (2017), Int. J. Biol. Macromol., 94, 576-584 .
[Wang 2015] Wang, X.; Duan, D.; Xu, J.; Gao, X.; Fu, X. Characterization of a novel alkaline arylsulfatase from Marinomonas sp. FW-1 and its application in the desulfation of red seaweed agar (2015), J. Ind. Microbiol. Biotechnol., 42, 1353-1362 .
[Gao 2015] Gao, C.; Jin, M.; Yi, Z.; Zeng, R. Characterization of a recombinant thermostable arylsulfatase from deep-sea bacterium Flammeovirga pacifica (2015), J. Microbiol. Biotechnol., 25, 1894-1901 .
[Jain 2021] Jain, A.; Correia, M.S.P.; Meistermann, H.; Vujasinovic, M.; Loehr, J.M.; Globisch, D. Comparison of two arylsulfatases for targeted mass spectrometric analysis of microbiota-derived metabolites (2021), J. Pharm. Biomed. Anal., 195, 113818.